CHGA: pathway-derived functional interactions
Reactome functional interaction network. Organism: Homo sapiens.

CHGA is acted on by [expression control] ATF1, CREB1, EGR1, ETS2, JUN, REST, TFAP2A, USF1, USF2.